Cellulose degradation in Aspergillus nidulans (strain FGSC A4 / ATCC 38163 / CBS 112.46 / NRRL 194 / M139) (Emericella nidulans)

Class: Glycan metabolism

Member: Probable beta-glucosidase A, gene bglA, UniProt Q5B5S8, EC 3.2.1.21
  Hydrolysis of terminal, non-reducing beta-D-glucosyl residues with release of beta-D-glucose.
  Location: Secreted
  Function: Beta-glucosidases are one of a number of cellulolytic enzymes involved in the degradation of cellulosic biomass. Catalyzes the last step releasing glucose from the inhibitory cellobiose (By similarity).
Member: Beta-glucosidase B, gene bglB, UniProt Q5BFG8, EC 3.2.1.21
  Hydrolysis of terminal, non-reducing beta-D-glucosyl residues with release of beta-D-glucose.
  Function: Beta-glucosidases are one of a number of cellulolytic enzymes involved in the degradation of cellulosic biomass. Catalyzes the last step releasing glucose from the inhibitory cellobiose.
Member: Beta-glucosidase C, gene bglC, UniProt Q5BCC6, EC 3.2.1.21
  Hydrolysis of terminal, non-reducing beta-D-glucosyl residues with release of beta-D-glucose.
  Location: Secreted
  Function: Beta-glucosidases are one of a number of cellulolytic enzymes involved in the degradation of cellulosic biomass. Catalyzes the last step releasing glucose from the inhibitory cellobiose.
Member: Probable beta-glucosidase D, gene bglD, UniProt Q5AUW5, EC 3.2.1.21
  Hydrolysis of terminal, non-reducing beta-D-glucosyl residues with release of beta-D-glucose.
  Location: Secreted
Member: Probable beta-glucosidase E, gene bglE, UniProt Q5AYH8, EC 3.2.1.21
  Hydrolysis of terminal, non-reducing beta-D-glucosyl residues with release of beta-D-glucose.
  Location: Cell membrane; Single-pass type II membrane protein
Member: Probable beta-glucosidase F, gene bglF, UniProt Q5B6C6, EC 3.2.1.21
  Hydrolysis of terminal, non-reducing beta-D-glucosyl residues with release of beta-D-glucose.
  Location: Secreted
  Function: Beta-glucosidases are one of a number of cellulolytic enzymes involved in the degradation of cellulosic biomass. Catalyzes the last step releasing glucose from the inhibitory cellobiose (By similarity).
Member: Probable beta-glucosidase G, gene bglG, UniProt Q5B0F4, EC 3.2.1.21
  Hydrolysis of terminal, non-reducing beta-D-glucosyl residues with release of beta-D-glucose.
  Location: Secreted
Member: Probable beta-glucosidase H, gene bglH, UniProt Q5B6C7, EC 3.2.1.21
  Hydrolysis of terminal, non-reducing beta-D-glucosyl residues with release of beta-D-glucose.
  Location: Secreted
Member: Probable beta-glucosidase I, gene bglI, UniProt Q5BB53, EC 3.2.1.21
  Hydrolysis of terminal, non-reducing beta-D-glucosyl residues with release of beta-D-glucose.
  Location: Secreted
  Function: Beta-glucosidases are one of a number of cellulolytic enzymes, and catalyze the last step releasing glucose from the inhibitory cellobiose.
Member: Probable beta-glucosidase J, gene bglJ, UniProt Q5AV15, EC 3.2.1.21
  Hydrolysis of terminal, non-reducing beta-D-glucosyl residues with release of beta-D-glucose.
  Location: Secreted
  Function: Beta-glucosidases are one of a number of cellulolytic enzymes involved in the degradation of cellulosic biomass. Catalyzes the last step releasing glucose from the inhibitory cellobiose (By similarity).
Member: Probable beta-glucosidase K, gene bglK, UniProt Q5BA18, EC 3.2.1.21
  Hydrolysis of terminal, non-reducing beta-D-glucosyl residues with release of beta-D-glucose.
  Location: Secreted
Member: Probable beta-glucosidase L, gene bglL, UniProt Q5B9F2, EC 3.2.1.21
  Hydrolysis of terminal, non-reducing beta-D-glucosyl residues with release of beta-D-glucose.
  Location: Secreted
Member: Probable beta-glucosidase M, gene bglM, UniProt Q5AWD4, EC 3.2.1.21
  Hydrolysis of terminal, non-reducing beta-D-glucosyl residues with release of beta-D-glucose.
  Location: Secreted
Member: Probable beta-glucosidase N, gene bglN, UniProt Q5B681, EC 3.2.1.21
  Hydrolysis of terminal, non-reducing beta-D-glucosyl residues with release of beta-D-glucose.
  Location: Secreted
  Function: Beta-glucosidases are one of a number of cellulolytic enzymes involved in the degradation of cellulosic biomass. Catalyzes the last step releasing glucose from the inhibitory cellobiose (By similarity).
Member: Probable beta-glucosidase O, gene bglO, UniProt Q5BG51, EC 3.2.1.21
  Hydrolysis of terminal, non-reducing beta-D-glucosyl residues with release of beta-D-glucose.
  Location: Secreted
  Function: Beta-glucosidases are one of a number of cellulolytic enzymes involved in the degradation of cellulosic biomass. Catalyzes the last step releasing glucose from the inhibitory cellobiose (By similarity).
Member: Probable beta-glucosidase btgE, gene btgE, UniProt Q5BD29, EC 3.2.1.21
  Hydrolysis of terminal, non-reducing beta-D-glucosyl residues with release of beta-D-glucose.
  Location: Secreted, cell wall
  Function: Beta-glucosidases are one of a number of cellulolytic enzymes involved in the degradation of cellulosic biomass. Catalyzes the last step releasing glucose from the inhibitory cellobiose (By similarity).
